N6AMT1: pathway-derived functional interactions
Reactome functional interaction network. Organism: Homo sapiens.

- N6AMT1 acts on [catalysis] ETF1, GSPT1, GSPT2.
- N6AMT1 is functionally linked, without direction, to [same complex] TRMT112.